Text mining of the figure suggests these Homo sapiens genes: ULK1, PI3, ATG4B, NBR1

Caption: The formation of the autophagosome depends on the initiation and/or nucleation of a specific membrane structure known as the phagophore, and on the elongation and closure of the phagophore to form a double-membrane-bound vacuole. The biogenesis of autophagosomes requires the ordered intervention of autophagy-regulated (ATG) proteins that act on different modules. Some of these modules are shown on the figure, including the UNC51-like kinase 1 (ULK1) and phosphoinositide 3-kinase (PI3K) complexes, ATG12 (the ATG12–ATG5 complex) and microtubule-associated protein 1 light-chain 3 (LC3; for example, the LC3–phosphatidylethanolamine conjugates); ATG4B is a protein that is involved in the regulation of LC3 lipidation and delipidation. The ULK1 complex is composed of ULK1 (the mammalian orthologue of yeast Atg1) and RB1-inducible coiled-coil 1 (RB1CC1; also known as FIP200; the mammalian orthologue of yeast Atg13, Atg17 and Atg101). The PI3K complex is composed of beclin 1 (the mammalian orthologue of yeast Atg6 and Atg14), class III PI3K (PIK3C3), PIK3R4 (PI3K regulatory subunit 4) and AMBRA1 (activating molecule in BECN1-regulated autophagy protein 1). Both complexes congregate at the phagophore assembly site to initiate autophagy in response to nutrient starvation. The kinase activity of ULK1 is controlled by the kinase mammalian target of rapamycin (mTOR) in mTOR complex 1 (mTORC1), which is sensitive to rapamycin. The protein ATG14 appears to have a key role in the targeting of the PI3K complex to the endoplasmic reticulum (ER). How the ULK1 and PI3K complexes are coordinately regulated remains to be elucidated. The production of phosphatidylinositol-3-phosphate (PtdIns3P) by human PIK3C3 recruits the PtdIns3P-binding proteins ATG18 (also known as WIPI1 and WIPI2) and double FYVE domain-containing protein 1 (DFPC1). Cargos can be incorporated into autophagosomes in a non-selective manner (known as bulk autophagy) or in a selective manner (known as selective autophagy). Maturation occurs when the autophagosome fuses with the endolysosomal compartment. The final degradation of cargos occurs in autolysosomes. The activity of the class III PI3K complex can be manipulated by both activators (such as BH3 (BCL-2 homology 3) mimetics) and inhibitors (such as spautin-1; specific and potent autophagy inhibitor 1). PIK3C3, which is a component of the class III PI3K complex, is a potential target for drugs. Some other potential targets are also indicated on the figure. Autophagosome closure can be inhibited by reducing ATG4B activity. Compounds that interfere with LC3-interacting region (LIR) motifs could potentially block the selective recruitment of cargos such as mitochondria, viruses and bacteria. Inhibitors of lysosomal enzymes (such as cystatin B), and lysosomotropic agents that increase the lysosomal pH (such as chloroquine and hydrochloroquine) block the degradative activity of autolysosomes. NDP52, nuclear dot protein 52; p62, ubiquitin-binding protein p62 (also known as sequestosome 1).
Paper: Autophagy modulation as a potential therapeutic target for diverse diseases. David C. Rubinsztein, et al. Nat Rev Drug Discov. ;11(9):709-730. PMC3518431, F2
Pathway figure: Autophagy modulation as a potential therapeutic target for diverse diseases
